Olfr518 (MGI:MGI:3030352)
Organism: Mus musculus
Type: Gene Ontology causal activity model

Annotated activities:
- Or10a3 acts causally upstream of or within G protein-coupled receptor signaling pathway [sequence alignment: PMID 14611657]
- Or10a3 acts causally upstream of or within sensory perception of smell [sequence alignment: PMID 14611657]
- Or10a3 has olfactory receptor activity [sequence alignment: PMID 14611657]
Other statements:
- Or10a3 (located in membrane) [sequence alignment: PMID 14611657]